Organism: Homo sapiens

Components:
1. ACTL6A (Actin-like protein 6A, UniProt O96019)
2. SMARCA2 (SWI/SNF-related matrix-associated actin-dependent regulator of chromatin subfamily A member 2, UniProt P51531)
3. ACTB (Actin, cytoplasmic 1, UniProt P60709)
4. SMARCB1 (SWI/SNF-related matrix-associated actin-dependent regulator of chromatin subfamily B member 1, UniProt Q12824)
5. SMARCD3 (SWI/SNF-related matrix-associated actin-dependent regulator of chromatin subfamily D member 3, UniProt Q6STE5)
6. ARID1B (AT-rich interactive domain-containing protein 1B, UniProt Q8NFD5)
7. SMARCC2 (SWI/SNF complex subunit SMARCC2, UniProt Q8TAQ2)
8. PHF10 (PHD finger protein 10, UniProt Q8WUB8)
9. SMARCC1 (SWI/SNF complex subunit SMARCC1, UniProt Q92922)
10. SMARCE1 (SWI/SNF-related matrix-associated actin-dependent regulator of chromatin subfamily E member 1, UniProt Q969G3)
11. SMARCD1 (SWI/SNF-related matrix-associated actin-dependent regulator of chromatin subfamily D member 1, UniProt Q96GM5)

Disease: Coffin-Siris syndrome (CSS) [MONDO:0015452]: a rare congenital multi-systemic genetic disorder characterized by aplasia or hypoplasia of the distal phalanx or nail of the fifth digit, developmental delay, intellectual disability, coarse facial features, and other variable clinical manifestations.; Intellectual disability-sparse hair-brachydactyly syndrome [MONDO:0011053]: a very rare condition of unknown etiology consisting of short stature, hypotrichosis, brachydactyly with cone-shaped epiphyses, epilepsy and severe mental delay. After the initial delineation of this syndrome by Nicolaides and Baraitser in 1993, only five more patients were published in the literature up to now.; Cancer [MONDO:0004992]: a variety of mutations in several subunits can cause a wide range of cancers. Mutations in the BGM homologue BRG1 (P51532) are particularly linked to tumorigenesis.
EC: 3.6.4
PDB structures: 5gjk
Evidence: biological system reconstruction evidence based on inference from background scientific knowledge used in manual assertion (ECO:0005547)
References: PMID 11790558, PMID 18809673, PMID 23644491, PMID 11073988, PMID 9843504, PMID 28408647, PMID 10884406, PMID 9845365, PMID 12620226, PMID 28695822

Complex: Neural progenitor-specific SWI/SNF ATP-dependent chromatin remodeling complex, ARID1B-SMARCA2 variant
Complex Portal accession: CPX-1213
Also called: neural progenitor-specific BAF ATP-dependent chromatin remodeling complex; neural progenitor-specific SWI/SNF ATP-dependent chromatin remodelling complex; neural progenitor-specific Brahma complex; neural progenitor-specific SWI/SNF complex; neural progenitor-specific SWItch/Sucrose Non-Fermentable complex; neural progenitor-specific BAF complex; neural progenitor-specific BRG1-associated factors complex; neural progenitor-specific BRM-associated factors complex; neural progenitor-specific mSWI/SNF complex; npBAF complex

An ATP-dependent chromatin remodeling complex which is recruited to tissue- and lineage-specific promoters and enhancers of target genes and then alters chromatin structure. The precise process is undefined but the complex appears to reduce the superhelicity of the promoter region DNA around nucleosomes and may produce short DNA loops that are detached from the the nucleosomes, enabling access to the promoter region for a range of transcription factors and the pre-initiation complex (PIC). The complex also plays a role in double-strand break and nucleotide excision repair mechanisms and in the decatenation of newly replicated sister chromatids, a requirement for proper chromosome segregation during mitosis. Also targeted to chromatin by phosphatidylinositol-4,5-bisphosphate which promotes the complex binding to actin filaments. The complex additionally interacts with a range of nuclear receptors and the vitamin D receptor (VDR, P11473) via SMARCD subunits. The neural progenitor-specific SWI/SNF complex is critical for self-renewal, maintenance and pluripotency of neural progenitor stem cells by selectively activating or repressing its target genes. In this variant of the complex transcriptional activation is probably driven by the presence of the ARID1B subunit. Removes Polycomb repressive complex 1 and 2 (PRC1 & PRC2) resulting in promoter activation via deubiquitination of H2AK119 and demethylation of H3K27. Activates, among others, transcription of oestrogen-responsive genes, glucocorticoid receptor-dependent genes and genes activating the Notch-signalling pathway. During neural development a switch from a progenitor to a post-mitotic chromatin remodeling mechanism occurs as neurons exit the cell cycle and become committed to their adult state. This process requires a switch of two subunits: ACTL6A is replaced by ACTL6B (O94805) and PHF10 replaced by DPF1 (Q92782) or DPF3 (Q92784) in neuron-specific SWI/SNF complexes. The SWI/SNF complexes have been reported as consisting of 8 to 14 subunits. Although similar in function to the embryonic stem cell-specific SWI/SNF complex the composition of the neural progenitor-specific SWI/SNF complexes is more similar to the standard SWI/SNF complexes. It is likely that the two ATPases, SMARCA2/BRM (this complex) and SMARCA4/BRG1 (CPX-1215) do not co-occur in the same complex. SMARCD1 (BAF60A) and SMARCD3 (BAF60C) also may not co-occur. It is not clear yet if DPF2/BAF45D (Q92785) is a member of the neural progenitor-specific SWI/SNF complex. Mutations in several subunits affect tissue and developmental processes such as nervous system and cardiac development and maintenance of pluripotency resulting in tumorigenesis or the development of intellectual disorders.

Properties: MW approximately 2 MDa. May contain 2 instances of each subunit as calculated total MW for all subunits is approximately 1 MDa. While the complex is recruited to chromatin by lineage-specific transcription factors it also binds directly to the DNA via several of its subunits, such as ARID1B, SMARCB1 and SMARCE1. SMARCE1 also has DNA binding-bending activity.

Gene Ontology: regulation of G1/S transition of mitotic cell cycle (GO:2000045); positive regulation of double-strand break repair (GO:2000781); regulation of nucleotide-excision repair (GO:2000819); npBAF complex (GO:0071564); chromatin remodeling (GO:0006338); double-stranded DNA binding (GO:0003690); ATPase activity (GO:0016887); chromatin (GO:0000785); regulation of mitotic metaphase/anaphase transition (GO:0030071); ATP binding (GO:0005524); DNA binding, bending (GO:0008301); phosphatidylinositol-4,5-bisphosphate binding (GO:0005546); positive regulation of cell differentiation (GO:0045597); regulation of transcription from RNA polymerase II promoter (GO:0006357); regulation of G0 to G1 transition (GO:0070316); ATPase-dependent chromatin remodeler activity (GO:0140658)